SynGO synapse annotation of Rac1
Organism: Mus musculus
Type: Gene Ontology causal activity model
Rationale: Figure 3: immunogold EM imaging of Rac1 in mouse CA1 hippocampus showed localization to synaptic vesicle membranes and pre-/post-synaptic plasma membranes.. Experimental description: Results, Figure 3 legend: "Representative pre-embedding immunogold-labeled electron micrographs from 5- to 6-month-old mice in hippocampal CA1 for (C) Rac1 and (D) ArpC2." Antibody Anti-Rac1 (clone 102) (mouse monoclonal) BD Biosciences Cat# 610650; RRID:AB_397977
Gene products: Rac1

Annotated activities:
1. activity of Rac1 [PMID 34269176]
   occurs in: postsynaptic membrane (part of hippocampal formation) [PMID 34269176]